# GEMM_RNA_motif regulon

Organism: Clostridium novyi NT
Source: RegPrecise 3
Regulator type: RNA regulatory element
Size: 1 genes in 1 operons
Method: comparative genomics reconstruction; positions are relative to the first gene's start codon

Regulated operons:
- NT01CX_0209. Element: CCAACGATAAAGGCA... at -142 (score 67.5). Genes: NT01CX_0209: hypothetical protein.

Biological process: Second messenger response
Effector: Cyclic diguanylate
Regulator family: RF01051
Regulog: GEMM_RNA_motif - Clostridiaceae
